MNXR167525: reaction in the MetaNetX namespace

Reaction: (9Z)-octadecenoate (MNXM1364393) + H(+) (MNXM1) + 2-hexadecanoyl-sn-glycero-3-phosphocholine (MNXM481111) = 1-(9Z-octadecenoyl)-2-hexadecanoyl-sn-glycero-3-phosphocholine (MNXM69657) + H2O (WATER)
Mass and charge balanced.
Compounds:
- (9Z)-octadecenoate (MNXM1364393; chebi:30823), C18H33O2, charge -1, SMILES CCCCCCCC/C=C\CCCCCCCC(=O)[O-]
- H(+) (MNXM1; mnx:PROTON), H, charge 1, SMILES [H+]
- 2-hexadecanoyl-sn-glycero-3-phosphocholine (MNXM481111; chebi:76078), C24H50NO7P, charge 0, SMILES CCCCCCCCCCCCCCCC(=O)O[C@H](CO)COP(=O)([O-])OCC[N+](C)(C)C
- 1-(9Z-octadecenoyl)-2-hexadecanoyl-sn-glycero-3-phosphocholine (MNXM69657; chebi:74667), C42H82NO8P, charge 0, SMILES CCCCCCCC/C=C\CCCCCCCC(=O)OC[C@H](COP(=O)([O-])OCC[N+](C)(C)C)OC(=O)CCCCCCCCCCCCCCC
- H2O (WATER; mnx:WATER), H2O, charge 0, SMILES [H]O[H]

The same reaction in each source database:
- Rhea 38787: 1-(9Z-octadecenoyl)-2-hexadecanoyl-sn-glycero-3-phosphocholine + H2O = 2-hexadecanoyl-sn-glycero-3-phosphocholine + (9Z)-octadecenoate + H(+)
